Curated chemical-gene interactions, Comparative Toxicogenomics Database
Organism: Danio rerio

The compound results in increased expression of mRNA:
- hspb11, pdlim3b, socs3a (PMID 22205996)

The compound results in decreased activity of protein:
- ache (PMID 22205996)

Interactions in context:
- the compound inhibits the reaction [[6-fluorotestosterone co-treated with Norgestrel] binds to and results in increased activity of AR protein] (PMID 33049310)
- CHRND protein results in increased susceptibility to the compound (PMID 22205996)
- the compound binds to and results in increased activity of ESR2B protein (PMID 33049310)
- tricaine inhibits the reaction [the compound results in increased expression of HSPB11 mRNA] (PMID 27029555)

Effects on cell and tissue processes:
- the compound results in decreased muscle structure development, in Embryonic Structures (PMID 27029555)

Compound: Azinphosmethyl (MeSH D001387)
